Organism: Escherichia coli K-12 MG1655
Location: Cell inner membrane; Multi-pass membrane protein
General function: Involved in transport

## Gene Ontology
Component: cell part; membrane

## References
PMID 11258796, PMID 11206551

Protein: Inner membrane transporter rhtA (rhtA, Z1035, UniProt P0AA69)